Organism: Homo sapiens
Source: CORUM
Cell line: substantia nigra
Purification: two hybrid
Reference: PMID 11292651

Subunits (2):
- SLC6A3 (solute carrier family 6 member 3): Sodium-dependent dopamine transporter
- SNCA (synuclein alpha): Alpha-synuclein

Complex: SLC6A3-SCNA complex
alpha-Synuclein--hDAT complex formation facilitates the membrane clustering of the DAT, thereby accelerating cellular dopamine uptake and dopamine-induced cellular apoptosis. The overexpression of human alpha-synuclein induces dopaminergic nerve terminal degeneration.
Synonyms: DAT1-PARK1 complex
Functions: regulation of synaptic transmission, dopaminergic
